Complex: CENP-O complex
Organism: Mus musculus
Source: CORUM 5.0

Subunits:
Cenpo
Cenpp
Cenpq
Cenpu
Itgb3bp